Automatic matches of the figure's words to Homo sapiens gene names (unchecked): SYK, TH, IFNG, APC, NLRP3, CD86, CD80, BCR, PDK1, CD4, CD28, ELK1, GRB2, MTOR, CD81, CDKN1A, PTEN, BAD, CD19, TP53, ALOX12, CD22, DPP4, NOX1

Caption: An integrated synthesis of potential signal transduction responses to repetitive (HX9) preconditioning. A) Bioinformatic analyses revealed that preconditioning modulates receptor-mediated signaling activity through: Integrin receptors via SYK activation (left); RTK receptor signaling (such as VEGF, ERBB [estrogen-like], and growth factor receptors (center); and EGFRs and solute carrier complexes (SLCs) that suppress ferroptosis by regulating TP53 activity. Overall, these signaling pathways result in the expression of genes promoting cell survival (including those inhibiting ferroptosis), as well as the expression of pro-inflammatory and immune genes (see and ). The former is more robust after HX9, the latter more dampened, relative to the expression changes triggered by HX1. B) and C) provide details for the activation and signaling of T cell receptors (TCR) and B cell receptors (BCR) shown in the red box in Panel A. Panel B shows the consequences of T cell activation occurring 3 h after both HX1 and HX9. The surface protein CD28, which serves as a co-stimulus required for T-cell activation and survival, was a significant upstream regulator in both groups. T cells produce TGFβ, which drives early signaling (), IL-17 from its CD4+ subset (consistent with ‘Th17 Activation Pathway’ being a top Canonical), and IL-6, TNFα, interferon gamma (IFNγ), and other cytokines that our bioinformatic findings, and existing literature, support as mediators of conditioning-induced signal transduction. Panel C relates to BCR signaling, which was activated in a delayed fashion 2 days after HX1 (and was the top Canonical in this group). Of note, BCR signaling reduces apoptosis through PI3K/Akt, and drives activation of the NFAT transcription factor family through SYK.
Paper: Differential regulation of cerebral microvascular transcription by single and repetitive hypoxic conditioning. Jarrod C. Harman, et al. Cond Med. ;4(1):58-68. PMC8372757, F5
Pathway figure: Differential regulation of cerebral microvascular transcription by single and repetitive hypoxic conditioning
